A KEGG ortholog group

Pathways:
- Salmonella infection (map05132)

Name of this ortholog: type III secretion system effector
KEGG ortholog K23945
Symbol: sseK2

References:
- Park JB et al. Structural basis for arginine glycosylation of host substrates by bacterial effector proteins. Nat Commun 9:4283 (2018) doi:10.1038/s41467-018-06680-6
